Relations of Homo sapiens ASCL3 in Comparative Toxicogenomics Database, through Pathway Commons

ASCL3 is affected by benzo[a]pyrene [PMID 27901495]; methotrexate [PMID 17400583].